EC 4.4.1.30: phycobiliprotein beta-cysteine-155 phycobilin lyase

Reaction catalysed:
- phycocyanobilin-L-cysteinyl(155)-[C-phycocyanin beta-subunit] = apo-L-cysteinyl(155)-[C-phycocyanin beta-subunit] + (2R,3E)-phycocyanobilin
- phycocyanobilin-L-cysteinyl(155)-[phycoerythrocyanin beta-subunit] = apo-L-cysteinyl(155)-[phycoerythrocyanin beta-subunit] + (2R,3E)-phycocyanobilin
Comments:
- The enzyme, found in cyanobacteria and red algae, catalyzes the attachment of the phycobilin chromophore phycocyanobilin to cysteine 155 of the beta subunits of the phycobiliproteins C-phycocyanin and phycoerythrocyanin.
- The numbering used here corresponds to the enzyme from Anabaena, and could vary slightly in other organisms.
Class: Lyases (EC 4.-.-.-) > Carbon-sulfur lyases (EC 4.4.-.-) > Carbon-sulfur lyases (EC 4.4.1.-)
Rhea reactions: phycocyanobilin-L-cysteinyl(155)-[C-phycocyanin beta-subunit] = apo-L-cysteinyl(155)-[C-phycocyanin beta-subunit] + (2R,3E)-phycocyanobilin (RHEA:45512); phycocyanobilin-L-cysteinyl(155)-[phycoerythrocyanin beta-subunit] = apo-L-cysteinyl(155)-[phycoerythrocyanin beta-subunit] + (2R,3E)-phycocyanobilin (RHEA:45516)
Cofactors recorded on its proteins: Mg(2+) (1)

Swiss-Prot proteins (4 in 4 organisms):
- Guillardia theta (Cryptophyte) (Cryptomonas phi): CPET (P0DYI2)
- Nostoc sp. (strain PCC 7120 / SAG 25.82 / UTEX 2576): cpcT1 (Q8YLF9)
- Picosynechococcus sp. (strain ATCC 27264 / PCC 7002 / PR-6) (Agmenellum quadruplicatum): cpcT (B1XI94)
- Synechocystis sp. (strain ATCC 27184 / PCC 6803 / Kazusa): cpcT (P74371)
